Reaction: H(+) + N-(5Z,8Z,11Z,14Z-eicosatetraenoyl)-ethanolamine + a 2-acyl-1-Z-alk-1-enyl-sn-glycerol 3-phosphoate = an N-(arachidonoyl)ethanolamine plasmalogen + H2O
Mass and charge balanced.

The same reaction in each source database:
- MetaCyc: an N-(arachidonoyl)ethanolamine plasmalogen + H2O => a 2-acyl-1-Z-alk-1-enyl-sn-glycerol 3-phosphoate + anandamide + H+

Names: N-acetylphosphatidylethanolamine-hydrolyzing phospholipase D
EC numbers: 3.1.4.54 (N-acetylphosphatidylethanolamine-hydrolyzing phospholipase D)
Source identifiers: MetaCyc RXN-20553
MetaNetX MNXR164902
